Pathway figure: Epigallocatechin-3-Gallate (EGCG): New Therapeutic Perspectives for Neuroprotection, Aging, and Neuroinflammation for the Modern Age
Paper: Epigallocatechin-3-Gallate (EGCG): New Therapeutic Perspectives for Neuroprotection, Aging, and Neuroinflammation for the Modern Age. Ashley Payne, et al. Biomolecules. 2022 Mar;12(3):371. PMC8945730, F4
Text mining of the figure suggests these Homo sapiens genes: RP2, ULK1, ATG13, ATG12, ATG10, ATG5, ATG7, ATG3

Caption: Proposed mechanism of EGCG autophagic response. Autophagy is a molecular recycling system explored extensively in cancer research. The promotion of molecular insults, i.e., ER stress, hypoxia, and chemotherapy, initiate the AMPK or MAPK/AKT/mTOR pathway, which recruits downstream effector protein kinases Unc-51 like autophagy activating kinase (ULK1/2,) and RP200 leading to the cascade of events leading to degradation of cellular debris. EGCG can act via AMPK or MTORC1 and act indirectly on autophagic-like proteins (ATG9) and ATG-9-15 to induce the autophagic series of events resulting in cellular debris breakdown and leading to the residue being reused for proper cellular growth and homeostasis.
